Left side:
- estrone: CHEBI:17263; formula C18H22O2, charge 0; SMILES C[C@]12CC[C@@H]3c4ccc(O)cc4CC[C@H]3[C@@H]1CCC2=O
- reduced [NADPH--hemoprotein reductase]: GENERIC:11964; reactive part FMNH2 (CHEBI:57618)
- O2 [dioxygen]: CHEBI:15379; formula O2, charge 0; SMILES O=O
Right side:
- 6beta-hydroxyestrone [6β-hydroxyestrone]: CHEBI:87626; formula C18H22O3, charge 0; SMILES C[C@]12CC[C@@H]3c4ccc(O)cc4[C@H](O)C[C@H]3[C@@H]1CCC2=O
- oxidized [NADPH--hemoprotein reductase]: GENERIC:11965; reactive part FMN (CHEBI:58210)
- H2O [water]: CHEBI:15377; formula H2O, charge 0; SMILES O
- H(+) [hydron]: CHEBI:15378; formula H, charge 1; SMILES [H+]
Reaction SMILES (left to right): [H][C@@]12CCC3=C(C=CC(O)=C3)[C@@]1([H])CC[C@]1(C)C(=O)CC[C@@]21[H].CC1=C(C)C=C2C(=C1)NC1=C(NC(=O)NC1=O)N2C[C@H](O)[C@H](O)[C@H](O)COP(=O)([O-])[O-].O=O>>[H][C@@]12C[C@@H](O)C3=C(C=CC(O)=C3)[C@@]1([H])CC[C@]1(C)C(=O)CC[C@@]21[H].CC1=C(C)C=C2C(=C1)/N=C1/C(=O)[N-]C(=O)N=C1N2C[C@H](O)[C@H](O)[C@H](O)COP(=O)([O-])[O-].[H]O[H].[H+]
Status: approved, chemically balanced.

Literature: PMID:12865317

These participants make up RHEA:47340: estrone + reduced [NADPH--hemoprotein reductase] + O2 = 6beta-hydroxyestrone + oxidized [NADPH--hemoprotein reductase] + H2O + H(+)
